Gibberellin A15 open lactone <=> Gibberellin A37 open lactone
KEGG reaction R06334

## Equation
Gibberellin A15 open lactone <=> Gibberellin A37 open lactone

## Compounds
* Gibberellin A37 open lactone (C11859, C20H28O6)
* Gibberellin A15 open lactone (C11860, C20H28O5)

## Substrate-product pairs
* Gibberellin A37 open lactone / Gibberellin A15 open lactone (RC01218)

## Pathways
* Diterpenoid biosynthesis (map00904)
* Biosynthesis of secondary metabolites (map01110)

## Comment
* GA 3-oxidase(2-oxoglutarate dependent dioxygenase),GA3ox
